# Macrophage: TNF alpha transcriptional regulation
Organism: Homo sapiens
SIGNOR pathway: SIGNOR-MacroTNFATR

The recruitment of macrophages in the early stage of muscle regeneration process provides the right pro-inflammatory environment, allowing debris clearance and good sources of pro-inflammatory cytokines that satellite cells use to initiate their proliferation program. These cytokines include TNF alpha produced by macrophages, whose gene is transcriptionally regulated by IRF5 transcription factor. The switch toward an anti-inflammatory macrophage phenotype is guaranteed through several mechanisms, including a cooperation between STAT6 transcription factor and KLF4, that cooperate to inhibit TNF alpha gene expression.

Causal relations, from stimulus to outcome:
1. IRF5 (Interferon regulatory factor 5) increases the expression of TNF by transcriptional regulation (indirect).
  Evidence (PMID 21240265; Homo sapiens): Among the genes with differences in expression in the M1 and M2 subsets are those regulated by IRF5, including IL12A, IL12B, IL23A, IL1B, TNF, CCL3(encoding MIP-1α), RANTES, CD1A, CD40, CD86 and CCR7
2. A9/b1 integrin (complex: ITGB1, ITGA9) increases the expression of TNF (indirect).
  Evidence (PMID 24241034; Homo sapiens): Importantly, autocrine and paracrine interactions of alpha9beta1 integrin and tenascin-C induced the expression of MMPs and IL-6 in synovial fibroblasts, as well as TNF-alpha± and IL-1beta in synovial macrophages.
3. KLF4 (Krueppel-like factor 4) represses the expression of TNF by transcriptional regulation (indirect).
  Evidence (PMID 22378047; Homo sapiens, macrophage): KLF4 cooperates with Stat6 to induce M2 genes (Arg-1, Mrc1, Fizz1, PPARγ) and inhibit M1 genes (TNFa, Cox-2, CCL5, iNOS) via sequestration of coactivators required for NF-κB activation.
4. KLF4 up-regulates STAT6 (indirect).
  Evidence (PMID 22378047; Homo sapiens, macrophage): KLF4 cooperates with Stat6 to induce M2 genes (Arg-1, Mrc1, Fizz1, PPAR?) and inhibit M1 genes (TNFa, Cox-2, CCL5, iNOS) via sequestration of coactivators required for NF-kappaB activation.
5. STAT6 (Signal transducer and activator of transcription 6) increases the expression of KLF4 by transcriptional regulation.
  Evidence (PMID 22378047; Homo sapiens): STAT6 coordinates and synergizes with both PPAR? and Kr ppel-like factor 4 (KLF4), a member of a family of proteins that contribute to macrophage function.
  Evidence (PMID 25934862; Homo sapiens): IL-4-induced macrophage polarization involves induction of STAT6 and KLF4 that induce each other and promote M2 polarization.

Genes: IRF5, ITGA9, ITGB1, KLF4, STAT6, TNF